Pathway figure: Bioactive Compounds in Oxidative Stress-Mediated Diseases: Targeting the NRF2/ARE Signaling Pathway and Epigenetic Regulation
Paper: Bioactive Compounds in Oxidative Stress-Mediated Diseases: Targeting the NRF2/ARE Signaling Pathway and Epigenetic Regulation. Muthu Thiruvengadam, et al. Antioxidants (Basel). 2021 Dec;10(12):1859. PMC8698417, F5

Caption: Chemical structure of the bioactive compounds.
